Caption: Diagram of the nigrostriatal pathway and rotational responses produced by apomorphine (contralateral rotations). Shaded areas in the right striatum indicate the loss of DA due to a MFB injection of 6-OHDA. Abbreviations: RS: right striatum, LS: left striatum, R MFB: right medial forebrain bundle, L MFB: left medial forebrain bundle, 6-OHDA: 6-hydroxydopamine, R SN: right substantia nigra, and L SN: left substantia nigra. Figure is adapted with some modifications (Deumens et al. 2002b)
Paper: Motor disturbances and thalamic electrical power of frequency bands' improve by grape seed extract in animal model of Parkinson's disease. Alireza Sarkaki, et al. Avicenna J Phytomed. 2012 Autumn;2(4):222-232. PMC4075680, F1
Pathway figure: Diagram of the nigrostriatal pathway and rotational responses produced by apomorphine (contralateral rotations)
